A drug

[Properties]
- Formula: C25H48N6O8. CH4SO3
- Exact mass: 656.3415
- Mol weight: 656.79

[Efficacy]
- Antidote (iron), Chelating agent

[Class]
- Vitamin and mineral
- DG01692  Chelator
- DG01691  Iron chelator

This drug is Deferoxamine mesylate (USP).
KEGG drug D01186
Also called: Deferoxamine mesilate (JP19); Desferal (TN)

[Classification]
- Anatomical Therapeutic Chemical (ATC) classification > V VARIOUS > V03 ALL OTHER THERAPEUTIC PRODUCTS > V03A ALL OTHER THERAPEUTIC PRODUCTS > V03AC Iron chelating agents > V03AC01 Deferoxamine
- Therapeutic category of drugs in Japan > 3  Agents affecting metabolism > 39  Other agents affecting metabolism > 392  Antidotes > 3929  Others
- Drug groups > Vitamin and mineral > DG01692  Chelator > DG01691  Iron chelator > DG01159  Deferoxamine
- Drugs listed in the Japanese Pharmacopoeia > Chemicals

[Comment]
- Therapeutic category: 3929
- ATC code: V03AC01
- Chemical structure group: DG01159
- Product (DG01159): D01186<JP/US>

[Cross-references]
- CAS: 138-14-7
- PubChem: 7848249
- ChEBI: 31460
- LigandBox: D01186
- J-GLOBAL: J401.304B
